Reaction: 4-ketotorulene + Acceptor + H2O = a reduced two electron carrier + torulene + O2
Not balanced or not checked.

The same reaction in each source database:
- ModelSEED: O2 + Torulene + Donor-H2 = H2O + 2 H+ + Acceptor + 4-ketotorulene

Names: RXN-8217.c
EC numbers: 1.14.99.-
Source identifiers: ModelSEED rxn24699
MetaNetX MNXR177124
